RING1 (ring finger protein 1)
Signalling relations curated in SPIKE. Organism: Homo sapiens.

Member of: BCOR (complex); PRC1 (complex); H2A ubiquitin ligase (complex)
Downstream: RING1 inhibits (-) H2A by ubiquitination, acting on H2AZ1 [Wang 2004, PMID 15386022]
Interacts with: RB1 (IP) [PMID 16189514]; BMI1 (IP) [PMID 16189514]; UBE2L6 (Y2H) [PMID 19549727]; UBE2D4 (Y2H) [PMID 19549727]; UBE2E1 (Y2H) [PMID 19549727]; UBE2D1 (Y2H) [PMID 19549727]; UBE2D2 (Y2H) [PMID 19549727]; UBE2D3 (Y2H) [PMID 19549727]; UBE2E3 (Y2H) [PMID 19549727]; RYBP (IP) [PMID 16189514]; FHL1 [PMID 14999091]; CBX4 (IP) [PMID 16189514]; ELAC2 (IP) [PMID 16189514]